A KEGG ortholog group

Functional classification
* KEGG Orthology (KO) > Brite Hierarchies > Protein families: signaling and cellular processes > Transporters
* KEGG Orthology (KO) > Brite Hierarchies > Protein families: signaling and cellular processes > Antimicrobial resistance genes
* Transporters > Major facilitator superfamily (MFS) > Drug transporters > Drug:H+ antiporter-2 (14 spanner) (DHA2) family
* Antimicrobial resistance genes > Gene variants > Macrolide resistance genes > Transporters

This ortholog is MFS transporter, DHA2 family, lincomycin resistance protein.
KEGG ortholog K19541
Symbol: lmrA

Cross-references
* COG: COG2814
* TC: 2.A.1.3.9

References
* Peschke U et al. Molecular characterization of the lincomycin-production gene cluster of Streptomyces lincolnensis 78-11. Mol Microbiol 16:1137-56 (1995) PMID:8577249
* Zhang HZ et al. Molecular cloning and characterization of two lincomycin-resistance genes, lmrA and lmrB, from Streptomyces lincolnensis 78-11. Mol Microbiol 6:2147-57 (1992) PMID:1328813
